Left side:
- (1S)-1-hydroxy-luvungin A: CHEBI:231477; formula C32H48O8, charge 0; SMILES CC(=O)O[C@@H]1O[C@@H]([C@@H]2OC2(C)C)C[C@H]1[C@@H]1CC=C2[C@]3(C)[C@H](O)C[C@H]4C(C)(C)OC(=O)C[C@H](O)[C@]4(C)[C@H]3CC[C@]21C
- acetyl-CoA [acetyl-CoA(4−)]: CHEBI:57288; formula C23H34N7O17P3S, charge -4; SMILES CC(=O)SCCNC(=O)CCNC(=O)[C@H](O)C(C)(C)COP(=O)([O-])OP(=O)([O-])OC[C@H]1O[C@@H](n2cnc3c(N)ncnc32)[C@H](O)[C@@H]1OP(=O)([O-])[O-]
Right side:
- (1S)-1-acetoxy-luvungin A: CHEBI:231478; formula C34H50O9, charge 0; SMILES CC(=O)O[C@@H]1O[C@@H]([C@@H]2OC2(C)C)C[C@H]1[C@@H]1CC=C2[C@]3(C)[C@H](O)C[C@H]4C(C)(C)OC(=O)C[C@H](OC(C)=O)[C@]4(C)[C@H]3CC[C@]21C
- CoA [coenzyme A(4−)]: CHEBI:57287; formula C21H32N7O16P3S, charge -4; SMILES CC(C)(COP(=O)([O-])OP(=O)([O-])OC[C@H]1O[C@@H](n2cnc3c(N)ncnc32)[C@H](O)[C@@H]1OP(=O)([O-])[O-])[C@@H](O)C(=O)NCCC(=O)NCCS
Reaction SMILES (left to right): [H][C@]12CC[C@]3(C)C(=CC[C@@]3([H])[C@@H]3C[C@H]([C@@H]4OC4(C)C)O[C@H]3OC(C)=O)[C@]1(C)[C@H](O)C[C@@]1([H])C(C)(C)OC(=O)C[C@H](O)[C@]21C.CC(=O)SCCNC(=O)CCNC(=O)[C@H](O)C(C)(C)COP(=O)([O-])OP(=O)([O-])OC[C@H]1O[C@@H](N2C=NC3=C2N=CN=C3N)[C@H](O)[C@@H]1OP(=O)([O-])[O-]>>[H][C@]12CC[C@]3(C)C(=CC[C@@]3([H])[C@@H]3C[C@H]([C@@H]4OC4(C)C)O[C@H]3OC(C)=O)[C@]1(C)[C@H](O)C[C@@]1([H])C(C)(C)OC(=O)C[C@H](OC(C)=O)[C@]21C.CC(C)(COP(=O)([O-])OP(=O)([O-])OC[C@H]1O[C@@H](N2C=NC3=C2N=CN=C3N)[C@H](O)[C@@H]1OP(=O)([O-])[O-])[C@@H](O)C(=O)NCCC(=O)NCCS
Status: approved, chemically balanced.

Enzymes curated in Swiss-Prot (1 proteins, 1 organisms):
- Citrus sinensis (Sweet orange) (Citrus aurantium var. sinensis): L1AT, Limonoid 1-O-acetyltransferse (A0A067DKP1; physiological direction left-to-right; experimental; PMID:36701471)

Literature: PMID:36701471

These participants make up RHEA:80323: (1S)-1-hydroxy-luvungin A + acetyl-CoA = (1S)-1-acetoxy-luvungin A + CoA
